Kinase: Prkacb (protein kinase cAMP-activated catalytic subunit beta)
Species: Rattus norvegicus
Database: PhosphoSitePlus kinase-substrate dataset
Notation: residue and position, then seven residues on each side, with modifiable residues in lower case

Substrates (1):
- Nkx2-1 (NK2 homeobox 1): T9 SMSPKHTtPFsVSDI (in vivo and in vitro, mouse kinase)
